Kanokoside D
KEGG compound C17431

## Properties
  Formula: C27H44O16
  Exact mass: 624.2629
  Mol weight: 624.63

## Classification
  Glycosides > O-glycosides > Iridoid glycosides

## Cross-references
  PubChem: 96023781
  KNApSAcK: C00010647
  NIKKAJI: J508.588H
